Androgen receptor signaling
Homo sapiens pathway, WikiPathways WP138
Classified as: androgen signaling pathway

Androgens, mainly testosterone and 5alpha-dihydrotestosterone (DHT) play significant role in the growth and development of the male reproductive organs. These steroid hormones bring about their biological functions through their associations with Androgen receptor (AR), a 110 KDa ligand dependent transcription factor that falls under the group of nuclear receptor superfamily. DHT binds the receptor with high affinity compared to testosterone. The AR gene is located in the X chromosome at Xq11-12 site. AR is cytosolic protein, which in the ligand unbound state, is present as a complex with various Heat shock proteins primarily Hsp70, 90 and 56 as well as p23. Upon ligand binding, it dissociates from the complex. AR is found to be expressed in a number of tissues and cells including prostate, testis, seminal vesicle, epididymis, skin, skeletal muscle, cardiac muscle, liver and central nervous system. The protein has four functional domains- an N terminal domain (NTD), a DNA binding domain (DBD), a hinge region and a Ligand binding Domain (LBD). The DBD is a 658 amino acid residue region that has ZNF motifs which allows it bind to DNA. The rest of the domains are involved in dimerization and ligand binding. Two phosphorylation events are proposed to play very important role in the activation of the receptor upon ligand binding. The first phosphorylation event releases the ligand binding domain for hormone binding. The subsequent phosphorylation event is triggered upon hormone binding. Activated AR upon ligand binding undergoes conformational change to form a homodimer and interacts tightly with the Androgen Response Element (ARE). The androgen receptor is known to bind to many co-regulators at different time points and in different cell types. This DNA protein complex triggers the expression of various target genes that are associated with the male phenotype. Modulation of the AR activity is carried out by several transcription factors like ARA70, TR4, SRC family members and CBP/p300 and other associated proteins. FXXLF and WXXLF motifs containing coactivators such as the p160 members bind with the AF2 region of the Ligand Binding Domain of the AR. Androgen receptors are known to induce apoptosis under certain conditions. Various regulators that regulate androgen induced apoptosis include BRCA1 and Smad3 and Akt. Mutation in AR are also known to be associated in a number of diseases including spinal and bulbar muscular atrophy (SBMA) or Kennedy's disease and Androgen Insensitivity syndrome (AIS). Abnormal amplification of the androgen gene as well as deregulation of AR gene expression have been shown to be associated with prostate cancer.

Please access this pathway in the NetSlim database.

If you use this pathway, please cite following paper:
Kandasamy, K., Mohan, S. S., Raju, R., Keerthikumar, S., Kumar, G. S. S., Venugopal, A. K., Telikicherla, D., Navarro, J. D., Mathivanan, S., Pecquet, C., Gollapudi, S. K., Tattikota, S. G., Mohan, S., Padhukasahasram, H., Subbannayya, Y., Goel, R., Jacob, H. K. C., Zhong, J., Sekhar, R., Nanjappa, V., Balakrishnan, L., Subbaiah, R., Ramachandra, Y. L., Rahiman, B. A., Prasad, T. S. K., Lin, J., Houtman, J. C. D., Desiderio, S., Renauld, J., Constantinescu, S. N., Ohara, O., Hirano, T., Kubo, M., Singh, S., Khatri, P., Draghici, S., Bader, G. D., Sander, C., Leonard, W. J. and Pandey, A. (2010). NetPath: A public resource of curated signal transduction pathways.  Genome Biology . 11:R3.

Proteins on this pathway have targeted assays available via the CPTAC Assay Portal

Steps of the pathway:
- AR -> GNB2L1 (RACK1) (Stimulation of Androgen receptor with DHT induces the interaction of ligand binding domain of AR with RACK1 in LNCaP cells(cell line))
- AR -> PTK2 {P} (dashed line)
- AR -> SRC {P} (Androgen stimulation leads to interaction of androgen receptor with SRC and p85 alpha subunit of PI3-kinase in HEK293 cells.)
- PTK2 {P} -> PIK3R1 {P} (dashed line)
- SRC {P} -> PIK3R1 {P} (dashed line)
- AR {P} -> EGFR (Stimulation with synthetic androgen R1881 induces the interaction of AR with EGFR in PC3 cells.)
- AR {P} -> FLNA (hinge region of AR interacts with FLNA in a ligand enhanced manner in LNCaP cells (cell line))
- AR {P} -> CAV1 (DHT stimulation leads to the interaction between AR and CAV1 in PC3 cell lines.; Overexpression of CAV1 enhances AR-mediated transcriptional activity and increases the sensitivity of AR to ligand-dependent activation in HEK 293 cells.)
- AR {P} -> PTEN (Stimulation of Androgen receptor with DHT induces the interaction of Androgen receptor with PTEN in LNCaP cells.)
- CDC42 -> RHOA (dashed line)
- PIK3R2 {P} -> RAC1 {GTP} (dashed line; DHT and testosterone induces activation of Rac1and CDC42 in LNCaP cells.)
- PIK3R2 {P} -> AKT1 {P} (inhibited by PTEN; dashed line)
- RHOB -> ROCK1 (dashed line; Testosterone stimulation leads to the activation of ROCK1 in DU145 and LNCaP cells.)
- ROCK2 -> LIMK2 {P} (dashed line; Testosterone stimulation induces phoshorylation of LIMK2 in vitro.)
- LIMK2 {P} -> DSTN {P} (dashed line; Testpsterone stimulation induces destrin phosphorylation in vitro)
- DSTN {P} -> Actin polymerization (dashed line; Activation of RhoA/B and ROCK is implicated in membrane androgen receptor-dependent actin polymerization.)
- UBE2I -> AR (Testosterone induces the sumoylation of Androgen receptor in HeLa cells.)
- FKBP4 -> AR (Stimulation with DHT induces the interaction of FKBP52 with AR in rabbit reticulocyte.)
- STUB1 -> AR (Stimulation with DHT induces the interaction of CHIP with NH2-terminal conserved motif of AR in COS-7 cells. CHIP functions as a negative regulator of AR transcriptional activity by promoting AR degradation.)
- AR -> AR (dashed line)
- AR -> ETV5 (DHT induces interaction between AR and ERM in CV-1 cells.)
- CCNE1 -> AR (Androgen receptor interacts with CCNE1 in MDAH041 cells.)
- PSMC3IP -> AR (AR interacts with TBPIP both in the presence and absence of DHT in LNCaP cells and in vitro. It acts as a positive regulator of AR transactivation.)
- ZMIZ1 -> AR (Stimulation with DHT induces the interaction of androgen receptor with Zimp10 in CV1 cells. hZimp10 is capable of enhancing the sumoylation of AR.)
- CREB1 {P} -> AR (Stimulation with DHT induces interaction of AR with CREB and this interaction is mediated by CBP in COS 7 cells.)
- TGFB1I1 -> AR (AR interacts with ARA55 in H1299 human lung cancer cells in a ligand dependent manner.)
- SIRT1 -> AR (SIRT1, a corepressor interacts with the conserved lysine motif of Androgen receptor in LNCaP cells.)
- PRDX1 -> AR (Stimulation with DHT induces the interaction between Androgen Receptor and PRDX1 in COS-7 cells.)
- PIAS4 -> AR (DNA binding domain of AR interacts with PIAS4 in vitro.)
- CCND1 -> AR (N-terminal domain of AR interacts with Cyclin D1 in CV1 and LNCaP cells in a ligand-dependent manner and inhibits its transcriptional ability.)
- RAD9A -> AR (Ligand binding domain of AR interacts with RAD9 in 293T cells and CWR22R cell lines.)
- DAXX -> AR (Stimulation with Androgen induces the interaction of DAXX with N-terminal and the DNA-binding domain of AR in LNCaP and COS-1 cells.)
- KAT5 -> AR (KAT5 acetylates AR in COS-7 cells.)
- CTNNB1 -> AR (On stimulation with DHT, CTNNB1 interacts with AR in CV1 cells.; On stimulation with DHT, interaction of androgen receptor with TCF4 in CV1 cells.)
- RNF14 -> AR (DHT induces the interaction between AR and ARA54 in HepG2, DU145 cells and enhances trans-activation of AR.)
- KAT2B -> AR (PCAF acetylates AR at Lys-631, Lys-633, Lys-634by and thus enhances AR activity.)
- SMARCE1 -> AR (Stimulation with DHT induces the interaction between Androgen receptor and BAF57 in LNCaP and LB1-Luc cells.)
- TZF (ZNF318) -> AR (Stimulatio nwith DHT induces the interaction of TZF with activation function-1 (AF-1) domain of AR in LNCaP cells.)
- CREBBP -> AR (AR interacts with CBP in COS-1 cells.)
- RB1 -> AR (Stimualtion with DHT induces the interaction of NT and DB domain of AR with RB in DU145 cells.)
- AES (TLE5) -> AR (R1881 induces the interaction of AES with N-terminal region of AR in PC3 cells. AES is acts as repressor of AR.)
- FOXO1 -> AR (Foxo1 is recruited by liganded AR to the chromatin of AR target gene promoters, where it interferes with AR-DNA interactions.)
- NR0B2 -> AR (On AR ligand dependant activation, NR0B2 interacts with AR at the NTD and LBD domain and inhibits AR transcriptional activity in yeast cells and CV-1 and CHO cells respectively.)
- NR2C2 -> AR (DHT induces TR4 interaction with Androgen receptor in H1299 cells.)
- CALR -> AR (On androgen stimulation, CALR interacts with AR in PC3 and Cos-7 cells and inhibits AR transcriptional activities in vivo.)
- EP300 -> AR (On stimulation by DHT, EP300 acetylates ARat Lys residues at 631, 633,634 in DU145 cells.)
- JUN -> AR (Stimulation with Androgen induces the interaction of region of AR between the DNA and ligand binding domains with the leucine zipper region of c-Jun in a ligand dependent manner in LNcap cells. c-Jun acts as both activator and repressor of AR.)
- CARM1 -> AR (CARM1 an activator of AR interacts with AR.)
- KDM1A -> AR (Stimulation with Androgen induces the interaction of LSD1 with AR in mouse testis. LSD1 demethylates histone and stimulate androgen receptor-dependent gene transcription.)
- PARK7 -> AR (Androgen stimulates the interaction between Androgen receptor and PARK7 in LNCaP cells.)
- NCOR1 -> AR (Stimulation with androgen induces the interaction of LBD domain of NCOR with AR in LNCaP cells.)
- FHL2 -> AR (Stimulation with androgen receptor with DHT induces the interaction of androgen receptor with FHL2 in CV1 cells.)
- SMAD4 -> AR (Stimulation with androgen induces the interaction of SMAD4 with DB and LB domains of AR in LNCaP cells.)
- NCOA4 -> AR (DHT and testosterone induces the interaction between AR and ARA70 in HepG2, DU145 cells and yeast.)
- NCOA3 -> AR (DHT induces the interaction of NCOA3 with N-terminal and ligand binding domiains of Androgen receptor in Yeast cells.)
- BAG1 -> AR (BAG1L interacts with NH2-terminal region of AR in COS-7 cells.)
- GSK3B -> AR (Upon stimulation of Androgen receptor with androgen leads to the interaction and phosphorylation of ligand binding domain of AR by GSK3beta in DU-145, LNCaP , PC3 and COS-1 cells(cell line). This results in the suppression of androgen receptor activity.)
- PATZ1 -> AR (Stimulation with androgen induces the interaction of AR with PATZ in CV-1 cells.)
- PATZ1 -> RNF4 (PATZ1 interacts with RNF4 in CV-1 cells.)
- RNF4 -> AR (AR interacts with RNF4 in CV-1 cells.)
- MDM2 -> AR (AR and HDAC1 are ubiquitinated by MDM2 in response to Androgen in LNCaP cells.)
- MDM2 -> HDAC1 (AR and HDAC1 are ubiquitinated by MDM2 in response to Androgen in LNCaP cells.)
- HDAC1 -> AR (On androgen stimulation, HDAC1 interacts with AR and induces the deacetylation of AR in COS-7 cells.)
- PIAS2 -> AR (Testosterone induces the interaction between Androgen Receptor and ARIP3 in HeLa, COS-1 and mammalian cells and in vitro.; low amounts of coexpressed ARIP3 enhanced AR-dependent transactivation up to 4-fold, but the effect vanished gradually with increasing amounts of ARIP3 expression plasmid in COS-1 cells.)
- RAN -> AR (ARA24 interacting with AR from the DHT-treated LNCaP cells)
- BRCA1 -> AR (DHT induces interaction of AR with BRCA1 in prostate cancer DU145 and PC-3 cells .)
- RELA -> AR (Testosterone induces the between Androgen Receptor and RELA in COS-1 cells.)
- RUNX2 -> AR (Stimulation with DHT induces the interaction of DNA binding domain of AR with PST and RUNT domians of RUNX2 in MC3T3-E1 and PC3 cells. AR abrogates RUNX2 its recruitment to DNA.)
- MYST2 (KAT7) -> AR (DHT induces the interaction between AR and HBO1 in CV-1 and PC-3 cells.)
- NCOA1 -> AR (SRC-1 and TIF2 forms a complex and interacts with AR in LNCaP and androgen independent CDC2 cells.)
- UBE3A -> AR (Stimulation with R1881 induces interaction between E6-AP and androgen receptor in prostrate cancer cell lines.)
- PIAS1 -> AR (Stimulation with Androgen indices the interaction of iDNA binding domain of Androgen receptor interacts with LXXLL motifs of PIAS1 in COS-1 cells. PIAS1 acts as both coactivator and repressor of androgen receptor.)
- SMAD3 -> AR (Stimulation with Androgen induces the interaction of SmAD3 withLB domina of AR in LNCaP cells. SmAD3 acts as both coactivator and repressor of AR.)
- SMAD3 drives transcription or translation of KLK3 RNA (SMAD3 which acts both coactivator and repressor of AR induces the expression of PSA in LNCaP cells.)
- RNF6 -> AR (RNF6 ubiquitinates AR at Lys-846 and Lys-848 in CWR-R1, LNCaP and COS-1 cells.)
- RNF6 drives transcription or translation of RLN1 (dashed line; RNF6, an coactivator of AR induces the expression of RLN1.)
- RNF6 drives transcription or translation of BMF RNA (this step -> PPAP2A (PLPP1) RNA (transcription/translation); dashed line)
- PAK6 -> AR (Stimulation with androgen induces the interaction PAK6 with DB and LB domain of AR in CV1 cells. PAK6 is an activator of AR.)
- SIN3A -> HDAC1 (DHT induces the interaction between TGIF and SIN3A and HDAC1 in CV1 cells.This complex suppresses AR transactivation.)
- PIAS3 -> AR (DHT stimulation induces the interaction of PIAS3 with AR in LNCaP cells. PIAS3 acts as both activator and repressor of AR.)
- SP1 -> AR (Stimulation with Androgen induces the interaction of SP1 with AR in LNCaP-FGC and SK-N-BE(2)-C cells.)
- SP1 drives transcription or translation of CDKN1A RNA (Stimulation with Androgen induces the interaction of SP1 with AR which results in the induction of p21 transcription in SK-N-BE(2)-C tumor cells.)
- STAT3 -> AR (DHT induces the interaction between Androgen receptor and STAT3 in LNCaP cells.)

Also drawn, without a connecting line: RAC1 {GTP}

Gene products (89): KDM1A, BMF, PIAS3, SIRT1, SMARCE1, RNF6, NR2C2, RAD9A, RHOA, RHOB, PSMC3IP, SMAD4, FKBP4, NCOR2, PIAS1, SUMO1, AR, RUNX2, RAC1, PRDX1, KAT2B, CDC42, NCOR1, STAT3, ROCK1, EGFR, HDAC1, PIK3R2, CREB1, RLN1, FOXO1, KAT7, SIN3A, DSTN, RB1, TLE5, CARM1, PATZ1, TGIF1, KLK3, PLPP1, NCOA3, ZNF318, SMAD3, PARK7, ZMIZ1, CDKN1A, EFCAB6, DAXX, RELA, BAG1, LIMK2, MDM2, STUB1, SP1, ROCK2, PTK2, PAK6, UBE3A, ETV5, NR0B2, CAV1, SRC, NCOA1, RAN, RNF14, PIAS4, FLNA, EP300, CTNNB1, RACK1, CALR, PIK3R1, AKT1, PTEN, UBE2I, PIAS2, BRCA1, CCND1, FHL2, CREBBP, NCOA4, JUN, NCOA2, GSK3B, TGFB1I1, KAT5, CCNE1, RNF4

Diagram labels: Legend; Protein; mRNA; Enzyme complex; Protein - protein dissociation; Leads to through unknown mechanism; Negative regulation of gene expression; Auto catalysis; Demethylation; Palmitoylation; Proteolytic cleavage; Induced catalysis; Induced activation; Small molecule; Molecule; Translocation; Plasma membrane; Cytoplasm; Negative regulators; Positive regulators; Extracellular; Endosome; Endoplasmic reticulum; Golgi apparatus; Mitochondrion; Nucleus
Notes on components:
- PTK2 {P}: DHT and testosterone induces phosphorylation of FAK in LNCaP cells.
References:
- Kandasamy K et al. (2010) NetPath: a public resource of curated signal transduction pathways. Genome Biol. PMID 20067622